Caption: Therapeutic Strategies Targeting the D-serine Pathway. This figure summarizes the spectrum of emerging therapeutic approaches aimed at modulating D-serine signaling. These include direct supplementation, inhibition of degradation (DAAO inhibitors), enhancement of synthesis (SR modulators), blockade of reuptake (ASCT1/2 inhibitors), gene therapy, and modulation via the gut-brain axis
Paper: D-serine: A Multitalented Neuromodulator in Brain Function, Systemic Homeostasis, and Disease. Jing Wang, et al. Cell Mol Neurobiol. 2026 Dec;46(NA). PMC12992856, F4
Pathway figure: Therapeutic Strategies Targeting the D-serine Pathway
